Curated chemical-gene interactions, Comparative Toxicogenomics Database
Organism: Mus musculus

The compound results in decreased expression of protein:
- Bdnf, Gdnf, Il10, Ngf (PMID 29054324)
- Nfe2l2, Ppargc1a, Tfam (PMID 29057453)
- Heph, Slc40a1 (PMID 19913091)
- Bcl2 (PMID 33571554)
- Dnaja3 (PMID 22016808)
- Ephb1 (PMID 11146119)
- Th (PMID 15899244)

The compound results in decreased expression of mRNA:
- Heph, Slc40a1 (PMID 19913091)
- Slc18a2, Th (PMID 17803225)
- Mir107 (PMID 31778666)
- Pdyn (PMID 16139809)

The compound results in increased expression of protein:
- Ifng, Il1b, Il2, Il6, S100b, Tnf (PMID 29054324)

The compound results in increased phosphorylation of protein:
- Mapk1, Mapk3 (PMID 22016808)
- Mapk8 (PMID 33571554)
- Rela (PMID 29054324)

The compound affects the phosphorylation of protein:
- Akt1, Mapk1, Mapk3 (PMID 33571554)

The compound results in increased expression of mRNA:
- Aco1, Ireb2 (PMID 19913091)

The compound affects the expression of protein:
- Gopc, Grm5 (PMID 33571554)

The compound results in increased secretion of protein:
- Il10, Il1b (PMID 33182332)

The compound results in increased activity of protein:
- Casp3 (PMID 23518299)

The compound results in decreased activity of protein:
- Gsr (PMID 23518299)

The compound results in increased cleavage of protein:
- Parp1 (PMID 10397638)

Interactions in context:
- ACO1 protein affects the susceptibility to the compound (PMID 19913091)
- [ACO1 protein affects the susceptibility to the compound] which results in decreased expression of HEPH mRNA (PMID 19913091)
- the compound promotes the reaction [ACO1 protein results in decreased expression of SLC40A1 mRNA] (PMID 19913091)
- 2-chloro-5-hydroxyphenylglycine affects the reaction [[GOPC protein affects the susceptibility to the compound] which affects the phosphorylation of AKT1 protein] (PMID 33571554)
- 2-chloro-5-hydroxyphenylglycine affects the reaction [the compound affects the phosphorylation of AKT1 protein] (PMID 33571554)
- 6-methyl-2-(phenylethynyl)pyridine affects the reaction [[GOPC protein affects the susceptibility to the compound] which affects the phosphorylation of AKT1 protein] (PMID 33571554)
- 6-methyl-2-(phenylethynyl)pyridine affects the reaction [the compound affects the phosphorylation of AKT1 protein] (PMID 33571554)
- [GOPC protein affects the susceptibility to the compound] which affects the phosphorylation of AKT1 protein (PMID 33571554)
- [2-chloro-5-hydroxyphenylglycine co-treated with the compound] results in decreased expression of BCL2 protein (PMID 33571554)
- [6-methyl-2-(phenylethynyl)pyridine co-treated with the compound] results in decreased expression of BCL2 protein (PMID 33571554)
- chrysin inhibits the reaction [the compound results in decreased expression of BDNF protein] (PMID 29054324)
- sulforaphane inhibits the reaction [the compound results in increased activity of CASP3 protein] (PMID 23518299)
- CNR1 affects the susceptibility to the compound (PMID 19419794)
- EIF2AK3 protein affects the susceptibility to the compound (PMID 12486162)
- [EN1 protein co-treated with EN2 protein] results in decreased susceptibility to the compound (PMID 21892157)
- [Levodopa co-treated with the compound] results in increased expression of FOSB protein (PMID 15207268, 19520364)
- [the compound co-treated with Levodopa] results in increased expression of FOSB protein (PMID 16139809)
- chrysin inhibits the reaction [the compound results in decreased expression of GDNF protein] (PMID 29054324)
- 2-chloro-5-hydroxyphenylglycine affects the reaction [[GOPC protein affects the susceptibility to the compound] which affects the phosphorylation of MAPK1 protein] (PMID 33571554)
- 2-chloro-5-hydroxyphenylglycine affects the reaction [[GOPC protein affects the susceptibility to the compound] which affects the phosphorylation of MAPK3 protein] (PMID 33571554)
- 2-chloro-5-hydroxyphenylglycine affects the reaction [[GOPC protein affects the susceptibility to the compound] which affects the phosphorylation of MAPK8 protein] (PMID 33571554)
- 2-chloro-5-hydroxyphenylglycine affects the reaction [the compound affects the expression of GOPC protein] (PMID 33571554)
- 6-methyl-2-(phenylethynyl)pyridine affects the reaction [[GOPC protein affects the susceptibility to the compound] which affects the phosphorylation of MAPK1 protein] (PMID 33571554)
- 6-methyl-2-(phenylethynyl)pyridine affects the reaction [[GOPC protein affects the susceptibility to the compound] which affects the phosphorylation of MAPK3 protein] (PMID 33571554)
- 6-methyl-2-(phenylethynyl)pyridine affects the reaction [[GOPC protein affects the susceptibility to the compound] which affects the phosphorylation of MAPK8 protein] (PMID 33571554)
- 6-methyl-2-(phenylethynyl)pyridine affects the reaction [the compound affects the expression of GOPC protein] (PMID 33571554)
- GOPC protein affects the reaction [2-chloro-5-hydroxyphenylglycine affects the reaction [the compound results in increased cleavage of PARP1 protein]] (PMID 33571554)
- GOPC protein affects the reaction [6-methyl-2-(phenylethynyl)pyridine promotes the reaction [the compound results in increased cleavage of PARP1 protein]] (PMID 33571554)
- GOPC protein affects the reaction [the compound results in increased cleavage of PARP1 protein] (PMID 33571554)
- GOPC protein affects the susceptibility to the compound (PMID 33571554)
- [GOPC protein affects the susceptibility to the compound] which affects the phosphorylation of MAPK1 protein (PMID 33571554)
- [GOPC protein affects the susceptibility to the compound] which affects the phosphorylation of MAPK3 protein (PMID 33571554)
- [GOPC protein affects the susceptibility to the compound] which affects the phosphorylation of MAPK8 protein (PMID 33571554)
- [benserazide, levodopa drug combination co-treated with the compound] results in increased phosphorylation of GRM1 protein (PMID 17596448)
- sulforaphane inhibits the reaction [the compound results in decreased activity of GSR protein] (PMID 23518299)
- [IREB2 protein affects the susceptibility to the compound] which results in decreased expression of HEPH mRNA (PMID 19913091)
- chrysin inhibits the reaction [the compound results in increased expression of IFNG protein] (PMID 29054324)
- chrysin inhibits the reaction [the compound results in decreased expression of IL10 protein] (PMID 29054324)
- anhydrosafflor yellow B inhibits the reaction [the compound results in increased secretion of IL1B protein] (PMID 33182332)
- chrysin inhibits the reaction [the compound results in increased expression of IL1B protein] (PMID 29054324)
- kaempferol-3-O-rutinoside inhibits the reaction [the compound results in increased secretion of IL1B protein] (PMID 33182332)
- chrysin inhibits the reaction [the compound results in increased expression of IL6 protein] (PMID 29054324)
- the compound promotes the reaction [IREB2 protein results in decreased expression of SLC40A1 mRNA] (PMID 19913091)
- Acetylcysteine inhibits the reaction [the compound promotes the reaction [MAPK8 protein binds to and results in increased phosphorylation of JUN protein]] (PMID 10397638)
- manganese(III)-tetrakis(4-benzoic acid)porphyrin inhibits the reaction [the compound promotes the reaction [MAPK8 protein binds to and results in increased phosphorylation of JUN protein]] (PMID 10397638)
- the compound promotes the reaction [MAPK8 protein binds to and results in increased phosphorylation of JUN protein] (PMID 10397638)
- 2-chloro-5-hydroxyphenylglycine affects the reaction [the compound affects the phosphorylation of MAPK1 protein] (PMID 33571554)
- 6-methyl-2-(phenylethynyl)pyridine affects the reaction [the compound affects the phosphorylation of MAPK1 protein] (PMID 33571554)
- [benserazide, levodopa drug combination co-treated with the compound] results in increased phosphorylation of MAPK1 protein (PMID 17596448)
- [Levodopa co-treated with the compound] results in increased phosphorylation of MAPK1 protein (PMID 19520364)
- [the compound co-treated with Levodopa] results in increased expression of MAPK1 protein (PMID 19187092)
- [the compound co-treated with Levodopa] results in increased phosphorylation of MAPK1 protein (PMID 16139809)
- SCH 23390 inhibits the reaction [[the compound co-treated with Levodopa] results in increased expression of MAPK1 protein] (PMID 19187092)
- SL 327 inhibits the reaction [[benserazide, levodopa drug combination co-treated with the compound] results in increased phosphorylation of MAPK1 protein] (PMID 17596448)
- sulforaphane inhibits the reaction [the compound results in increased phosphorylation of MAPK1 protein] (PMID 23518299)
- 2-chloro-5-hydroxyphenylglycine affects the reaction [the compound affects the phosphorylation of MAPK3 protein] (PMID 33571554)
- 6-methyl-2-(phenylethynyl)pyridine affects the reaction [the compound affects the phosphorylation of MAPK3 protein] (PMID 33571554)
- [benserazide, levodopa drug combination co-treated with the compound] results in increased phosphorylation of MAPK3 protein (PMID 17596448)
- [Levodopa co-treated with the compound] results in increased phosphorylation of MAPK3 protein (PMID 19520364)
- [the compound co-treated with Levodopa] results in increased expression of MAPK3 protein (PMID 19187092)
- [the compound co-treated with Levodopa] results in increased phosphorylation of MAPK3 protein (PMID 16139809)
- SCH 23390 inhibits the reaction [[the compound co-treated with Levodopa] results in increased expression of MAPK3 protein] (PMID 19187092)
- SL 327 inhibits the reaction [[benserazide, levodopa drug combination co-treated with the compound] results in increased phosphorylation of MAPK3 protein] (PMID 17596448)
- sulforaphane inhibits the reaction [the compound results in increased phosphorylation of MAPK3 protein] (PMID 23518299)
- 2-chloro-5-hydroxyphenylglycine promotes the reaction [the compound results in increased phosphorylation of MAPK8 protein] (PMID 33571554)
- 6-methyl-2-(phenylethynyl)pyridine inhibits the reaction [the compound results in increased phosphorylation of MAPK8 protein] (PMID 33571554)
- chrysin inhibits the reaction [the compound results in decreased expression of NGF protein] (PMID 29054324)
- 2-chloro-5-hydroxyphenylglycine affects the reaction [the compound results in increased cleavage of PARP1 protein] (PMID 33571554)
- 6-methyl-2-(phenylethynyl)pyridine promotes the reaction [the compound results in increased cleavage of PARP1 protein] (PMID 33571554)
- [Levodopa co-treated with the compound] results in increased expression of PDYN mRNA (PMID 15207268)
- [Levodopa co-treated with the compound] results in increased expression of PDYN protein (PMID 19520364)
- Levodopa inhibits the reaction [the compound results in decreased expression of PDYN mRNA] (PMID 16139809)
- [the compound co-treated with Levodopa] results in increased expression of PENK mRNA (PMID 16139809)
- LY 344864 inhibits the reaction [the compound results in decreased expression of PPARGC1A protein] (PMID 29057453)
- [benserazide, levodopa drug combination co-treated with the compound] results in increased phosphorylation of PPP1R1B protein (PMID 17596448)
- the compound results in increased cleavage of and results in increased activity of PRKCD protein (PMID 21846476)
- PRKCD protein results in increased susceptibility to the compound (PMID 21846476)
- PRKN protein inhibits the reaction [the compound results in decreased expression of TH protein] (PMID 16914382)
- chrysin inhibits the reaction [the compound results in increased phosphorylation of RELA protein] (PMID 29054324)
- RET protein mutant form results in decreased susceptibility to the compound (PMID 19767128)
- [benserazide, levodopa drug combination co-treated with the compound] results in increased phosphorylation of RPS6KA5 protein (PMID 17596448)
- [the compound co-treated with Levodopa] results in increased expression of RPS6KA5 protein (PMID 19187092)
- SCH 23390 inhibits the reaction [[the compound co-treated with Levodopa] results in increased expression of RPS6KA5 protein] (PMID 19187092)
- SL 327 inhibits the reaction [[benserazide, levodopa drug combination co-treated with the compound] results in increased phosphorylation of RPS6KA5 protein] (PMID 17596448)
- chrysin inhibits the reaction [the compound results in increased expression of S100B protein] (PMID 29054324)
- LY 344864 inhibits the reaction [the compound results in decreased expression of TFAM protein] (PMID 29057453)
- LY 344864 inhibits the reaction [the compound results in decreased expression of TH protein] (PMID 29057453)
- sulforaphane inhibits the reaction [the compound results in decreased expression of TH protein] (PMID 23518299)
- chrysin inhibits the reaction [the compound results in increased expression of TNF protein] (PMID 29054324)

Effects on cell and tissue processes:
- the compound results in increased apoptotic DNA fragmentation, in Substantia Nigra (PMID 23518299)
- sulforaphane inhibits the reaction [the compound results in increased apoptotic DNA fragmentation], in Substantia Nigra (PMID 23518299)
- 2-chloro-5-hydroxyphenylglycine affects the reaction [the compound results in decreased apoptotic process], in Dopaminergic Neurons, Cell Line (PMID 33571554)
- 6-methyl-2-(phenylethynyl)pyridine affects the reaction [the compound results in decreased apoptotic process], in Dopaminergic Neurons, Cell Line (PMID 33571554)
- the compound results in increased apoptotic process, in Cell Line, Tumor (PMID 10350640)
- the compound results in increased apoptotic process, in Dopaminergic Neurons, Cell Line (PMID 33571554)
- 2-chloro-5-hydroxyphenylglycine affects the reaction [the compound results in decreased cellular metabolic process], in Dopaminergic Neurons, Cell Line (PMID 33571554)
- 6-methyl-2-(phenylethynyl)pyridine affects the reaction [the compound results in decreased cellular metabolic process], in Dopaminergic Neurons, Cell Line (PMID 33571554)
- GOPC protein affects the reaction [2-chloro-5-hydroxyphenylglycine affects the reaction [the compound results in decreased cellular metabolic process]], in Dopaminergic Neurons, Cell Line (PMID 33571554)
- GOPC protein affects the reaction [6-methyl-2-(phenylethynyl)pyridine affects the reaction [the compound results in decreased cellular metabolic process]], in Dopaminergic Neurons, Cell Line (PMID 33571554)
- the compound results in decreased cellular metabolic process, in Dopaminergic Neurons, Cell Line (PMID 33571554)
- the compound results in decreased iron ion export across plasma membrane, in Neurons, Hybrid Cells, Cell Line (PMID 19913091)
- chrysin inhibits the reaction [the compound affects locomotion involved in locomotory behavior] (PMID 29054324)
- chrysin inhibits the reaction [the compound promotes the reaction [Apomorphine results in increased locomotion involved in locomotory behavior]] (PMID 29054324)
- the compound affects locomotion involved in locomotory behavior (PMID 29054324)
- the compound promotes the reaction [Apomorphine results in increased locomotion involved in locomotory behavior] (PMID 29054324)
- LY 344864 inhibits the reaction [the compound results in decreased mitochondrial genome maintenance], in Substantia Nigra (PMID 29057453)
- the compound results in decreased mitochondrial genome maintenance, in Substantia Nigra (PMID 29057453)
- MIR107 mRNA inhibits the reaction [the compound results in decreased motor behavior], in Mesencephalon (PMID 31778666)
- MIR107 mRNA inhibits the reaction [the compound results in decreased motor behavior], in Medial Forebrain Bundle (PMID 31778666)
- the compound results in decreased motor behavior, in Mesencephalon (PMID 31778666)
- the compound results in decreased motor behavior, in Medial Forebrain Bundle (PMID 31778666)
- LY 344864 inhibits the reaction [the compound results in increased negative regulation of locomotion involved in locomotory behavior] (PMID 29057453)
- the compound results in increased negative regulation of locomotion involved in locomotory behavior (PMID 29057453)
- anhydrosafflor yellow B inhibits the reaction [the compound results in increased positive regulation of apoptotic process], in Brain, Astrocytes, Neurons, Cells, Cultured (PMID 33182332)
- kaempferol-3-O-rutinoside inhibits the reaction [the compound results in increased positive regulation of apoptotic process], in Brain, Astrocytes, Neurons, Cells, Cultured (PMID 33182332)
- the compound results in increased positive regulation of apoptotic process, in Brain, Astrocytes, Neurons, Cells, Cultured (PMID 33182332)
- Acetylcysteine inhibits the reaction [the compound results in increased positive regulation of neuron apoptotic process], in Mesencephalon, Dopaminergic Neurons, Cell Line (PMID 10397638)
- benzyloxycarbonyl-valyl-alanyl-aspartyl-fluoromethane inhibits the reaction [the compound results in increased positive regulation of neuron apoptotic process], in Mesencephalon, Dopaminergic Neurons, Cell Line (PMID 10397638)
- manganese(III)-tetrakis(4-benzoic acid)porphyrin inhibits the reaction [the compound results in increased positive regulation of neuron apoptotic process], in Mesencephalon, Dopaminergic Neurons, Cell Line (PMID 10397638)
- the compound results in increased positive regulation of neuron apoptotic process, in Mesencephalon, Dopaminergic Neurons, Cell Line (PMID 10397638)
- LY 344864 inhibits the reaction [the compound results in increased positive regulation of neuron death], in Substantia Nigra, Dopaminergic Neurons (PMID 29057453)
- the compound results in increased positive regulation of neuron death, in Substantia Nigra, Dopaminergic Neurons (PMID 29057453)
- the compound results in increased positive regulation of reactive oxygen species biosynthetic process, in Mesencephalon, Dopaminergic Neurons, Cell Line (PMID 10397638)
- the compound results in decreased positive regulation of superoxide dismutase activity, in Mesencephalon, Dopaminergic Neurons, Cell Line (PMID 10397638)

Compound: Oxidopamine (MeSH D016627)
